Macrophage Migration Inhibitor Factor Upregulates MCP-1 Expression in an Autocrine Manner in Hepatocytes during Acute Mouse Liver Injury
Macrophage Migration Inhibitor Factor Upregulates MCP-1 Expression in an Autocrine Manner in Hepatocytes during Acute Mouse Liver Injury. Jieshi Xie, et al. Sci Rep. 2016;6:27665. PMC4897699, F7

MIF exerts a powerful effect on MCP-1 expression in hepatocytes through CD74 and CD44, which involves the activation of p38 MAPK signaling pathway.

Automatic matches of the figure's words to Homo sapiens gene names (unchecked): MIF, CD44, CD74
